Reaction: D-Fructose 1,6-bisphosphate <-> D-Glyceraldehyde 3-phosphate + Glycerone phosphate (SABIO-RK) (part 4 of 4)

Pyrococcus furiosus: fructose-bisphosphate aldolase (EC 4.1.2.13), fba (P58314). Source: Archaeal fructose-1,6-bisphosphate aldolases constitute a new family of archaeal type class I aldolase (PMID 11387336).
  - D-Fructose 1,6-bisphosphate => D-Glyceraldehyde 3-phosphate + Glycerone phosphate; rate law Michaelis-Menten; recombinant; pH 7, 50 °C; kcat/Km(D-Fructose 1,6-bisphosphate) 8.797e+04 M^-1 s^-1, Km(D-Fructose 1,6-bisphosphate) 3.6e-06 M, Vmax 1.017e-05 katal g^-1, concentration(unknown compound) 0.002 to 0.04 mg/ml, concentration(D-Fructose 1,6-bisphosphate) 0.0025 M
Rattus norvegicus: fructose-bisphosphate aldolase (EC 4.1.2.13).
  - D-Fructose 1,6-bisphosphate => D-Glyceraldehyde 3-phosphate + Glycerone phosphate; pH 7, 38 °C; concentration(D-Fructose 1,6-bisphosphate) 1.11e-05 ± 2e-06 M, concentration(unknown compound) 1.2e-05 M, kcat 7.667 s^-1, Keq 9.9e-05 ± 1.5e-06 M, Vmax 9.167e-08 mol s^-1 g^-1
Rattus norvegicus: fructose-bisphosphate aldolase (EC 4.1.2.13). Source: Permeabilization of animal cells for kinetic studies of intracellular enzymes: In situ behavior of the glycolytic enzymes of erythrocytes (PMID 6450416).
  - D-Fructose 1,6-bisphosphate => Glycerone phosphate + D-Glyceraldehyde 3-phosphate; tissue erythrocyte; pH 7.4, 37 °C; Km(D-Fructose 1,6-bisphosphate) 2e-05 M, concentration(D-Fructose 1,6-bisphosphate) 0.001 M, Vmax 3.333e-09 katal g^-1
  - D-Fructose 1,6-bisphosphate => Glycerone phosphate + D-Glyceraldehyde 3-phosphate; tissue erythrocyte; pH 7.4, 37 °C; Km(D-Fructose 1,6-bisphosphate) 2e-05 M, Vmax 8.333e-09 katal g^-1, concentration(D-Fructose 1,6-bisphosphate) 0.001 M
Rattus norvegicus: fructose-bisphosphate aldolase (EC 4.1.2.13). Source: Effects of AMP and fructose 2,6-bisphosphate on fluxes between glucose 6-phosphate and triose-phosphate in renal cortical extracts (PMID 8396135).
  - D-Fructose 1,6-bisphosphate => D-Glyceraldehyde 3-phosphate + Glycerone phosphate; tissue kidney; pH 7.4; Km(D-Fructose 1,6-bisphosphate) 7.8e-05 M, Vmax 1.433e-06 M s^-1 g^-1
  - D-Fructose 1,6-bisphosphate => D-Glyceraldehyde 3-phosphate + Glycerone phosphate; tissue kidney; inhibited by AMP; 35 °C; Vmax 1.333e-06 M s^-1 g^-1, Km(D-Fructose 1,6-bisphosphate) 7e-05 M, concentration(AMP) 1e-05 M
  - D-Fructose 1,6-bisphosphate => D-Glyceraldehyde 3-phosphate + Glycerone phosphate; tissue kidney; inhibited by D-Fructose 2,6-bisphosphate; pH 7.4, 35 °C; Km(D-Fructose 1,6-bisphosphate) 7e-05 M, Vmax 1.417e-06 ± 1e-07 M s^-1 g^-1, concentration(D-Fructose 2,6-bisphosphate) 1e-05 M
  - D-Fructose 1,6-bisphosphate => Glycerone phosphate + D-Glyceraldehyde 3-phosphate; tissue kidney; inhibited by AMP, D-Fructose 2,6-bisphosphate; pH 7.4, 35 °C; Km(D-Fructose 1,6-bisphosphate) 7e-05 M, Vmax 1.167e-06 M s^-1 g^-1, concentration(D-Fructose 2,6-bisphosphate) 1e-05 M, concentration(AMP) 1e-05 M
Rattus norvegicus: fructose-bisphosphate aldolase (EC 4.1.2.13), Aldoa (P05065). Source: Muscle aldolase: the stress-dependent modification of catalytic and structural properties by rat muscle lysosomal cathepsin B (PMID 7295740).
  - D-Fructose 1,6-bisphosphate => Glycerone phosphate + D-Glyceraldehyde 3-phosphate; tissue muscle; pH 8.6, 38 °C; Km(D-Fructose 1,6-bisphosphate) 1.1e-05 M
  - D-Fructose 1,6-bisphosphate => D-Glyceraldehyde 3-phosphate + Glycerone phosphate; tissue muscle; pH 8.6, 38 °C; Km(D-Fructose 1,6-bisphosphate) 3.5e-05 M
  - D-Fructose 1,6-bisphosphate => D-Glyceraldehyde 3-phosphate + Glycerone phosphate; tissue muscle; pH 8.6, 38 °C; Km(D-Fructose 1,6-bisphosphate) 1.2e-05 M
Rattus norvegicus: fructose-bisphosphate aldolase (EC 4.1.2.13), Aldoc (P09117). Source: Construction of rat aldolase C expression plasmid and the hybrid formation between rat aldolase C and human aldolase A or B co-expressed in Escherichia coli (PMID 2188264).
  - D-Fructose 1,6-bisphosphate => D-Glyceraldehyde 3-phosphate + Glycerone phosphate; tissue brain; recombinant; 30 °C; Km(D-Fructose 1,6-bisphosphate) 5.5e-06 M, specific enz. activity 4.333e-05 mol s^-1 g^-1
Rattus norvegicus: fructose-bisphosphate aldolase (EC 4.1.2.13), Aldoc (P09117). Source: Human aldolase C: characterization of the recombinant enzyme expressed in Escherichia coli (PMID 7982900).
  - D-Fructose 1,6-bisphosphate => D-Glyceraldehyde 3-phosphate + Glycerone phosphate; recombinant; kcat 0.033 s^-1, Km(D-Fructose 1,6-bisphosphate) 8.9e-07 M
Ricinus communis: fructose-bisphosphate aldolase (EC 4.1.2.13). Source: Purification and characterization of cytosolic fructose-1, 6-bisphosphate aldolase from endosperm of germinated castor oil seeds (PMID 9675026).
  - D-Fructose 1,6-bisphosphate => Glycerone phosphate + D-Glyceraldehyde 3-phosphate; tissue seed; Vmax 4.183e-05 ± 8.333e-07 mol s^-1 g^-1, S_half(D-Fructose 1,6-bisphosphate) 1.6e-07 ± 1e-08 M, Vmax/S_half(D-Fructose 1,6-bisphosphate) 260 ± 16.67 l g^-1 s^-1, concentration(D-Fructose 1,6-bisphosphate) 0.0001 M
  - D-Glyceraldehyde 3-phosphate + Glycerone phosphate => D-Fructose 1,6-bisphosphate; tissue seed; Vmax 5.383e-05 ± 4.333e-06 mol s^-1 g^-1, concentration(Glycerone phosphate) 0.005 M
Saccharomyces cerevisiae: fructose-bisphosphate aldolase (EC 4.1.2.13).
  - D-Fructose 1,6-bisphosphate => Glycerone phosphate + D-Glyceraldehyde 3-phosphate; pH 7.5, 25 °C; concentration(D-Fructose 1,6-bisphosphate) 0 to 0.001 M, Vmax 0.00115 mol s^-1 g^-1, Km(D-Fructose 1,6-bisphosphate) 0.00013 M
  - D-Fructose 1,6-bisphosphate => Glycerone phosphate + D-Glyceraldehyde 3-phosphate; rate law Competitive inhibition; pH 7.5, 25 °C; Ki(D-Ribulose 1,5-bisphosphate) 0.0003 M
  - D-Fructose 1,6-bisphosphate => D-Glyceraldehyde 3-phosphate + Glycerone phosphate; rate law Michaelis-Menten; recombinant; pH 6.5, 30 °C; concentration(unknown compound) 4.06e-08 M, Km(D-Fructose 1,6-bisphosphate) 0.000451 ± 2.4e-05 M, kcat 4.14 ± 0.061 s^-1, concentration(D-Fructose 1,6-bisphosphate) 0 to 0.004 M
Saccharomyces cerevisiae: fructose-bisphosphate aldolase (EC 4.1.2.13), FBA1 (P14540).
  - D-Fructose 1,6-bisphosphate => Glycerone phosphate + D-Glyceraldehyde 3-phosphate; rate law Ordered Uni-Bi; Km(D-Glyceraldehyde 3-phosphate) 0.0024 M, Ki(D-Glyceraldehyde 3-phosphate) 0.01 M, concentration(Glycerone phosphate) 0.001161 M, Km(D-Fructose 1,6-bisphosphate) 0.0004507 M, concentration(unknown compound) 0.001338 M, concentration(D-Fructose 1,6-bisphosphate) 0.004583 M, concentration(D-Glyceraldehyde 3-phosphate) 0.0003159 M, Km(Glycerone phosphate) 0.002 M, kcat 4.139 s^-1, Keq 6.9e-05 M
Saccharomyces cerevisiae: fructose-bisphosphate aldolase (EC 4.1.2.13), FBA1 (P14540). Source: New highly selective inhibitors of class II fructose-1,6-bisphosphate aldolases (PMID 15125960).
  - D-Fructose 1,6-bisphosphate => Glycerone phosphate + D-Glyceraldehyde 3-phosphate; inhibited by Phosphoglycolohydroxamate; rate law Competitive inhibition; pH 7.4; Km(D-Fructose 1,6-bisphosphate) 0.00045 M, Ki(Phosphoglycolohydroxamate) 1e-08 M
  - D-Fructose 1,6-bisphosphate => D-Glyceraldehyde 3-phosphate + Glycerone phosphate; inhibited by Phosphoglycolohydrazide; rate law Competitive inhibition; pH 7.4; Km(D-Fructose 1,6-bisphosphate) 0.00045 M, Ki(Phosphoglycolohydrazide) 3.4e-07 M
  - D-Fructose 1,6-bisphosphate => Glycerone phosphate + D-Glyceraldehyde 3-phosphate; inhibited by Phosphoglycoloamidoxime; rate law Competitive inhibition; pH 7.4; Ki(Phosphoglycoloamidoxime) 2.3e-06 M, Km(D-Fructose 1,6-bisphosphate) 0.00045 M
Saccharomyces cerevisiae: fructose-bisphosphate aldolase (EC 4.1.2.13), FBA1 (P14540). Source: A model of yeast glycolysis based on a consistent kinetic characterisation of all its enzymes (PMID 23831062).
  - D-Fructose 1,6-bisphosphate => Glycerone phosphate + D-Glyceraldehyde 3-phosphate; rate law Michaelis-Menten; recombinant; pH 6.5, 30 °C; kcat 4.14 ± 0.062 s^-1, concentration(D-Fructose 1,6-bisphosphate) 0 to 0.004 M, Km(D-Fructose 1,6-bisphosphate) 0.000451 ± 2.4e-05 M
Saccharomyces cerevisiae: fructose-bisphosphate aldolase (EC 4.1.2.13), FBA1 (P14540). Source: A new regulatory principle for in vivo biochemistry: pleiotropic low affinity regulation by the adenine nucleotides--illustrated for the glycolytic enzymes of Saccharomyces cerevisiae (PMID 23856461).
  - D-Fructose 1,6-bisphosphate => Glycerone phosphate + D-Glyceraldehyde 3-phosphate; rate law Michaelis-Menten; pH 6.8, 30 °C; concentration(D-Fructose 1,6-bisphosphate) 0 to 0.02 M, Km(D-Fructose 1,6-bisphosphate) 0.0085 ± 0.00091 M, Vmax 6.5e-05 ± 8.167e-07 mol s^-1 g^-1
  - D-Fructose 1,6-bisphosphate => Glycerone phosphate + D-Glyceraldehyde 3-phosphate; activated by Mg2+; inhibited by ATP; rate law Noncompetitive inhibition; pH 6.8, 30 °C; concentration(ATP) 0.0001 to 0.01 M, concentration(D-Fructose 1,6-bisphosphate) 0 to 0.02 M, Ki(ATP) 0.0011 ± 0.00014 M, concentration(Mg2+) 0.0001 to 0.01 M
  - D-Fructose 1,6-bisphosphate => D-Glyceraldehyde 3-phosphate + Glycerone phosphate; activated by Mg2+; inhibited by AMP; rate law Uncompetitive inhibition; pH 6.8, 30 °C; concentration(D-Fructose 1,6-bisphosphate) 0 to 0.02 M, concentration(AMP) 0.0001 to 0.01 M, Ki(AMP) 0.0094 ± 0.0011 M, concentration(Mg2+) 0.0001 to 0.01 M
Scomber japonicus: fructose-bisphosphate aldolase (EC 4.1.2.13). Source: Enzymatic properties of fish muscle aldolase (PMID 2924547).
  - D-Fructose 1,6-bisphosphate => D-Glyceraldehyde 3-phosphate + Glycerone phosphate; tissue muscle; rate law Michaelis-Menten; pH 7.5; Km(D-Fructose 1,6-bisphosphate) 7.4e-05 M, Vmax 0.0003367 katal g^-1, concentration(D-Fructose 1,6-bisphosphate) 2e-05 to 0.0005 M
  - D-Fructose 1,6-bisphosphate => Glycerone phosphate + D-Glyceraldehyde 3-phosphate; tissue muscle; inhibited by ATP; rate law Competitive inhibition; pH 7.5; Ki(ATP) 0.00135 M, concentration(ATP) 0.004 M, concentration(D-Fructose 1,6-bisphosphate) 2e-05 to 0.0005 M
Spermophilus lateralis: fructose-bisphosphate aldolase (EC 4.1.2.13).
  - D-Fructose 1,6-bisphosphate => Glycerone phosphate + D-Glyceraldehyde 3-phosphate; rate law Michaelis-Menten; pH 7.2, 37 °C; Km(D-Fructose 1,6-bisphosphate) 9.1e-07 ± 5e-08 M, concentration(unknown compound) 0.0005 to 0.005 mg/ml, concentration(D-Fructose 1,6-bisphosphate) 0.0001 M
  - D-Fructose 1,6-bisphosphate => D-Glyceraldehyde 3-phosphate + Glycerone phosphate; rate law Michaelis-Menten; pH 7.5, 5 °C; concentration(D-Fructose 1,6-bisphosphate) 0.0001 M, concentration(unknown compound) 0.0005 to 0.005 mg/ml, Km(D-Fructose 1,6-bisphosphate) 1.48e-06 ± 4e-08 M
  - D-Fructose 1,6-bisphosphate => D-Glyceraldehyde 3-phosphate + Glycerone phosphate; rate law Competitive inhibition; pH 7.2, 37 °C; concentration(Phosphate) 0 to 0.005 M, Ki(Phosphate) 0.00118 ± 0.0001 M, concentration(D-Fructose 1,6-bisphosphate) 0.0001 M
  - D-Fructose 1,6-bisphosphate => Glycerone phosphate + D-Glyceraldehyde 3-phosphate; rate law Competitive inhibition; pH 7.3, 23 °C; concentration(Phosphate) 0 to 0.005 M, concentration(D-Fructose 1,6-bisphosphate) 0.0001 M, Ki(Phosphate) 0.00072 ± 0.00013 M
  - D-Fructose 1,6-bisphosphate => Glycerone phosphate + D-Glyceraldehyde 3-phosphate; rate law Competitive inhibition; pH 7.5, 5 °C; concentration(Phosphate) 0 to 0.005 M, concentration(D-Fructose 1,6-bisphosphate) 0.0001 M, Ki(Phosphate) 0.00023 ± 5e-05 M
Spinacia oleracea: fructose-bisphosphate aldolase (EC 4.1.2.13).
  - D-Fructose 1,6-bisphosphate => D-Glyceraldehyde 3-phosphate + Glycerone phosphate; rate law Michaelis-Menten; pH 7.5; Vmax 6.333e-06 katal l^-1, Km(D-Fructose 1,6-bisphosphate) 1e-06 M, concentration(D-Fructose 1,6-bisphosphate) 0 to 0.001 M
  - D-Fructose 1,6-bisphosphate => Glycerone phosphate + D-Glyceraldehyde 3-phosphate; rate law Michaelis-Menten; pH 7.5; concentration(D-Fructose 1,6-bisphosphate) 0 to 0.001 M, Km(D-Fructose 1,6-bisphosphate) 2e-05 M, Vmax 2.283e-05 katal l^-1
  - D-Fructose 1,6-bisphosphate => D-Glyceraldehyde 3-phosphate + Glycerone phosphate; pH 7.5, 20 °C; Km(D-Fructose 1,6-bisphosphate) 1e-05 M, Vmax 0.0001467 mol s^-1 g^-1, concentration(D-Fructose 1,6-bisphosphate) 0 to 0.001 M
  - D-Fructose 1,6-bisphosphate => D-Glyceraldehyde 3-phosphate + Glycerone phosphate; rate law Competitive inhibition; pH 7.5, 20 °C; Ki(D-Ribulose 1,5-bisphosphate) 8e-05 M
Spinacia oleracea: fructose-bisphosphate aldolase (EC 4.1.2.13). Source: Bioactivation of the fungal phytotoxin 2,5-anhydro-D-glucitol by glycolytic enzymes is an essential component of its mechanism of action (PMID 12240991).
  - D-Fructose 1,6-bisphosphate => D-Glyceraldehyde 3-phosphate + Glycerone phosphate; rate law Michaelis-Menten; pH 8, 30 °C; Vmax 2.5e-10 M s^-1, Km(D-Fructose 1,6-bisphosphate) 2.6e-05 M, concentration(unknown compound) 4e-05 katal l^-1, concentration(D-Fructose 1,6-bisphosphate) 1e-05 to 0.000333 M
  - D-Fructose 1,6-bisphosphate => Glycerone phosphate + D-Glyceraldehyde 3-phosphate; inhibited by 2,5-Anhydro-D-glucitol 1,6-bisphosphate; rate law Competitive inhibition; pH 8, 30 °C; concentration(D-Fructose 1,6-bisphosphate) 0.000333 M, Ki(2,5-Anhydro-D-glucitol 1,6-bisphosphate) 0.000103 M, concentration(unknown compound) 4e-05 katal l^-1, concentration(2,5-Anhydro-D-glucitol 1,6-bisphosphate) 0.0001 to 0.001 M, IC50(2,5-Anhydro-D-glucitol 1,6-bisphosphate) 0.00057 M
Spinacia oleracea: fructose-bisphosphate aldolase (EC 4.1.2.13), P16096. Source: Distinction between Cytosol and Chloroplast Fructose-Bisphosphate Aldolases from Pea, Wheat, and Corn Leaves (PMID 16664617).
  - D-Fructose 1,6-bisphosphate => Glycerone phosphate + D-Glyceraldehyde 3-phosphate; tissue leaf; rate law Michaelis-Menten; pH 7.5, 20 °C; concentration(D-Fructose 1,6-bisphosphate) 2e-06 to 1.8e-05 M, Km(D-Fructose 1,6-bisphosphate) 1.03e-05 M
Spinacia oleracea: fructose-bisphosphate aldolase (EC 4.1.2.13), P29356. Source: Distinction between Cytosol and Chloroplast Fructose-Bisphosphate Aldolases from Pea, Wheat, and Corn Leaves (PMID 16664617).
  - D-Fructose 1,6-bisphosphate => D-Glyceraldehyde 3-phosphate + Glycerone phosphate; tissue leaf; rate law Michaelis-Menten; pH 7.5, 20 °C; concentration(D-Fructose 1,6-bisphosphate) 2e-06 to 1.8e-05 M, Km(D-Fructose 1,6-bisphosphate) 2.3e-06 M
Staphylococcus aureus: fructose-bisphosphate aldolase (EC 4.1.2.13). Source: Kinetic properties of fructose bisphosphate aldolase from Trypanosoma brucei compared to aldolase from rabbit muscle and Staphylococcus aureus (PMID 1857377).
  - D-Fructose 1,6-bisphosphate => D-Glyceraldehyde 3-phosphate + Glycerone phosphate; rate law Michaelis-Menten; pH 5.5, 25 °C; concentration(D-Fructose 1,6-bisphosphate) 0 to 0.00065 M, kcat 7.867 s^-1, Km(D-Fructose 1,6-bisphosphate) 6.56e-05 M
  - D-Fructose 1,6-bisphosphate => Glycerone phosphate + D-Glyceraldehyde 3-phosphate; rate law Michaelis-Menten; pH 7.6, 25 °C; Km(D-Fructose 1,6-bisphosphate) 8.8e-06 M, kcat 13.93 s^-1, concentration(D-Fructose 1,6-bisphosphate) 0 to 8.8e-05 M
  - D-Fructose 1,6-bisphosphate => Glycerone phosphate + D-Glyceraldehyde 3-phosphate; rate law Michaelis-Menten; pH 9.3, 25 °C; kcat 7.5 s^-1, concentration(D-Fructose 1,6-bisphosphate) 0 to 0.0004 M, Km(D-Fructose 1,6-bisphosphate) 4.01e-05 M
  - D-Glyceraldehyde 3-phosphate + Glycerone phosphate => D-Fructose 1,6-bisphosphate; rate law Michaelis-Menten; pH 7.6, 25 °C; kcat 36.88 s^-1, Km(D-Glyceraldehyde 3-phosphate) 4.3e-05 M
  - D-Glyceraldehyde 3-phosphate + Glycerone phosphate => D-Fructose 1,6-bisphosphate; rate law Michaelis-Menten; pH 7.6, 25 °C; kcat 36.88 s^-1, Km(Glycerone phosphate) 8.4e-05 M
  - D-Fructose 1,6-bisphosphate => Glycerone phosphate + D-Glyceraldehyde 3-phosphate; inhibited by ATP; rate law Competitive inhibition; pH 7.6, 25 °C; Ki(ATP) 0.0013 M
  - D-Fructose 1,6-bisphosphate => Glycerone phosphate + D-Glyceraldehyde 3-phosphate; inhibited by ADP; rate law Competitive inhibition; pH 7.6, 25 °C; Ki(ADP) 0.0023 M
  - D-Fructose 1,6-bisphosphate => Glycerone phosphate + D-Glyceraldehyde 3-phosphate; inhibited by AMP; rate law Competitive inhibition; pH 7.6, 25 °C; Ki(AMP) 0.0063 M
  - D-Fructose 1,6-bisphosphate => D-Glyceraldehyde 3-phosphate + Glycerone phosphate; inhibited by Diphosphate; rate law Competitive inhibition; pH 7.6, 25 °C; Ki(Diphosphate) 0.0028 M
  - D-Fructose 1,6-bisphosphate => D-Glyceraldehyde 3-phosphate + Glycerone phosphate; inhibited by Phosphate; rate law Competitive inhibition; pH 7.6, 25 °C; Ki(Phosphate) 0.0041 M
Staphylococcus aureus: fructose-bisphosphate aldolase (EC 4.1.2.13). Source: Purification and Characterisation of an Unusually Heat-Stable and Acid/Base-Stable Class I Fructose-1,6-bisphosphate Aldolase (PMID 7408851).
  - D-Fructose 1,6-bisphosphate => D-Glyceraldehyde 3-phosphate + Glycerone phosphate; rate law Michaelis-Menten; pH 7.5; concentration(D-Fructose 1,6-bisphosphate) 0 to 0.035 M, Km(D-Fructose 1,6-bisphosphate) 4.5e-05 M, Vmax 0.0001067 mol s^-1 g^-1
Sulfolobus solfataricus: fructose-bisphosphate aldolase (EC 4.1.2.13), fbp (Q980K6). Source: Intermediate instability at high temperature leads to low pathway efficiency for an in vitro reconstituted system of gluconeogenesis in Sulfolobus solfataricus (PMID 23865479).
  - Glycerone phosphate + D-Glyceraldehyde 3-phosphate => D-Fructose 1,6-bisphosphate; rate law Random ordered; recombinant; pH 6.5, 70 °C; concentration(unknown compound) 0.014 mg/ml, Vmax 4.4e-05 mol s^-1 g^-1, Km(D-Glyceraldehyde 3-phosphate) 5.2e-05 M, concentration(D-Glyceraldehyde 3-phosphate) 0 to 0.002 M, concentration(Glycerone phosphate) 0 to 0.002 M, Km(Glycerone phosphate) 0.000171 M
Sus scrofa: fructose-bisphosphate aldolase (EC 4.1.2.13). Source: Characterization and comparison of soluble and immobilized pig muscle aldolases (PMID 4026283).
  - D-Fructose 1,6-bisphosphate => D-Glyceraldehyde 3-phosphate + Glycerone phosphate; tissue muscle; rate law Michaelis-Menten; pH 7.6, 25 °C; Km(D-Fructose 1,6-bisphosphate) 0.00015 M, concentration(D-Fructose 1,6-bisphosphate) 8e-06 to 0.0004 M
Synechocystis sp.: fructose-bisphosphate aldolase (EC 4.1.2.13).
  - D-Fructose 1,6-bisphosphate => Glycerone phosphate + D-Glyceraldehyde 3-phosphate; pH 8, 25 °C; Vmax 0.0001433 mol s^-1 g^-1, concentration(D-Fructose 1,6-bisphosphate) 0 to 0.001 M, Km(D-Fructose 1,6-bisphosphate) 9e-06 M
  - D-Fructose 1,6-bisphosphate => Glycerone phosphate + D-Glyceraldehyde 3-phosphate; recombinant; pH 8, 25 °C; concentration(D-Fructose 1,6-bisphosphate) 0 to 0.001 M, Km(D-Fructose 1,6-bisphosphate) 7e-06 M, Vmax 0.00023 mol s^-1 g^-1
  - D-Fructose 1,6-bisphosphate => Glycerone phosphate + D-Glyceraldehyde 3-phosphate; pH 7.5, 25 °C; Vmax 0.0001283 mol s^-1 g^-1, concentration(D-Fructose 1,6-bisphosphate) 0 to 0.001 M, Km(D-Fructose 1,6-bisphosphate) 8e-06 M
  - D-Fructose 1,6-bisphosphate => D-Glyceraldehyde 3-phosphate + Glycerone phosphate; recombinant; pH 7.5, 25 °C; Km(D-Fructose 1,6-bisphosphate) 8e-06 M, Vmax 9.833e-05 mol s^-1 g^-1, concentration(D-Fructose 1,6-bisphosphate) 0 to 0.001 M
  - D-Fructose 1,6-bisphosphate => D-Glyceraldehyde 3-phosphate + Glycerone phosphate; rate law Competitive inhibition; recombinant; pH 8, 25 °C; Ki(D-Ribulose 1,5-bisphosphate) 0.00037 M
  - D-Fructose 1,6-bisphosphate => Glycerone phosphate + D-Glyceraldehyde 3-phosphate; rate law Competitive inhibition; pH 7.5, 25 °C; Ki(D-Ribulose 1,5-bisphosphate) 0.00012 M
  - D-Fructose 1,6-bisphosphate => Glycerone phosphate + D-Glyceraldehyde 3-phosphate; rate law Competitive inhibition; recombinant; pH 7.5, 25 °C; Ki(D-Ribulose 1,5-bisphosphate) 0.00059 M
Thermococcus kodakaraensis: fructose-bisphosphate aldolase (EC 4.1.2.13), fba (Q8J308). Source: Gene cloning and characterization of fructose-1,6-bisphosphate aldolase from the hyperthermophilic archaeon Thermococcus kodakaraensis KOD1 (PMID 16233297).
  - D-Fructose 1,6-bisphosphate => Glycerone phosphate + D-Glyceraldehyde 3-phosphate; activated by Citrate; rate law Michaelis-Menten; recombinant; pH 6.5, 70 °C; Km(D-Fructose 1,6-bisphosphate) 6.3e-05 M, concentration(D-Fructose 1,6-bisphosphate) 0 to 0.0125 M
Thermoproteus tenax: fructose-bisphosphate aldolase (EC 4.1.2.13), fba (P58315). Source: Archaeal fructose-1,6-bisphosphate aldolases constitute a new family of archaeal type class I aldolase (PMID 11387336).
  - D-Fructose 1,6-bisphosphate => Glycerone phosphate + D-Glyceraldehyde 3-phosphate; rate law Michaelis-Menten; recombinant; pH 7, 50 °C; Km(D-Fructose 1,6-bisphosphate) 9e-06 M, concentration(unknown compound) 0.002 to 0.04 mg/ml, concentration(D-Fructose 1,6-bisphosphate) 0.005 M, Vmax 3.833e-06 katal g^-1, kcat/Km(D-Fructose 1,6-bisphosphate) 1.224e+04 M^-1 s^-1
Thermus aquaticus: fructose-bisphosphate aldolase (EC 4.1.2.13), fba (Q9RHA2). Source: Molecular cloning, expression, purification, and characterization of fructose-1,6-bisphosphate aldolase from Thermus aquaticus (PMID 11237691).
  - D-Fructose 1,6-bisphosphate => D-Glyceraldehyde 3-phosphate + Glycerone phosphate; rate law Hill Cooperativity; recombinant; pH 6.5, 70 °C; concentration(D-Fructose 1,6-bisphosphate) 0.005 M, Hill coefficient(D-Fructose 1,6-bisphosphate) 0.32, Vmax 0.0007667 katal g^-1, S_half(D-Fructose 1,6-bisphosphate) 3e-05 M
  - D-Fructose 1,6-bisphosphate => D-Glyceraldehyde 3-phosphate + Glycerone phosphate; rate law Michaelis-Menten; recombinant; pH 6.5, 70 °C; Km(D-Fructose 1,6-bisphosphate) 0.000305 M, Vmax 0.0007667 katal g^-1, concentration(D-Fructose 1,6-bisphosphate) 0.005 M
Triticum aestivum: fructose-bisphosphate aldolase (EC 4.1.2.13), ald (Q8VWM9). Source: Distinction between Cytosol and Chloroplast Fructose-Bisphosphate Aldolases from Pea, Wheat, and Corn Leaves (PMID 16664617).
  - D-Fructose 1,6-bisphosphate => D-Glyceraldehyde 3-phosphate + Glycerone phosphate; tissue leaf; rate law Michaelis-Menten; pH 7.5, 20 °C; concentration(D-Fructose 1,6-bisphosphate) 2e-06 to 1.8e-05 M, Km(D-Fructose 1,6-bisphosphate) 1.1e-06 M
  - D-Fructose 1,6-bisphosphate => D-Glyceraldehyde 3-phosphate + Glycerone phosphate; tissue leaf; rate law Michaelis-Menten; pH 7.5, 20 °C; Km(D-Fructose 1,6-bisphosphate) 8.3e-06 M, concentration(D-Fructose 1,6-bisphosphate) 2e-06 to 1.8e-05 M
Trypanosoma brucei: fructose-bisphosphate aldolase (EC 4.1.2.13), ALD (P07752). Source: High-level expression of Trypanosoma brucei fructose-1,6-bisphosphate aldolase in Escherichia coli and purification of the enzyme (PMID 7756837).
  - D-Fructose 1,6-bisphosphate => D-Glyceraldehyde 3-phosphate + Glycerone phosphate; recombinant; pH 7.6, 25 °C; specific enz. activity 0.0003333 to 0.00045 katal g^-1, concentration(D-Fructose 1,6-bisphosphate) 0.001 M, Km(D-Fructose 1,6-bisphosphate) 1.68e-05 M, kcat 10.92 s^-1
  - D-Fructose 1,6-bisphosphate => Glycerone phosphate + D-Glyceraldehyde 3-phosphate; pH 7.6, 25 °C; kcat 10.28 s^-1, concentration(D-Fructose 1,6-bisphosphate) 0.001 M, specific enz. activity 0.0002833 katal g^-1, Km(D-Fructose 1,6-bisphosphate) 9.2e-06 M
Trypanosoma brucei: fructose-bisphosphate aldolase (EC 4.1.2.13), Tb10.70.1370 (Q38B42). Source: Kinetic properties of fructose bisphosphate aldolase from Trypanosoma brucei compared to aldolase from rabbit muscle and Staphylococcus aureus (PMID 1857377).
  - D-Fructose 1,6-bisphosphate => D-Glyceraldehyde 3-phosphate + Glycerone phosphate; rate law Michaelis-Menten; pH 5.5, 25 °C; Km(D-Fructose 1,6-bisphosphate) 7.28e-05 M, kcat 5.033 s^-1, concentration(D-Fructose 1,6-bisphosphate) 0 to 7e-05 M
  - D-Fructose 1,6-bisphosphate => D-Glyceraldehyde 3-phosphate + Glycerone phosphate; rate law Michaelis-Menten; pH 7.6, 25 °C; kcat 10.28 s^-1, Km(D-Fructose 1,6-bisphosphate) 9.2e-06 M, concentration(D-Fructose 1,6-bisphosphate) 0 to 7e-05 M
  - D-Fructose 1,6-bisphosphate => Glycerone phosphate + D-Glyceraldehyde 3-phosphate; rate law Michaelis-Menten; pH 9.2, 25 °C; kcat 5.283 s^-1, concentration(D-Fructose 1,6-bisphosphate) 0 to 7e-05 M, Km(D-Fructose 1,6-bisphosphate) 7.77e-05 M
  - Glycerone phosphate + D-Glyceraldehyde 3-phosphate => D-Fructose 1,6-bisphosphate; rate law Michaelis-Menten; pH 7.6, 25 °C; kcat 12.27 s^-1, concentration(D-Glyceraldehyde 3-phosphate) 0 to 2.3e-05 M, Km(D-Glyceraldehyde 3-phosphate) 1.5e-05 M
  - Glycerone phosphate + D-Glyceraldehyde 3-phosphate => D-Fructose 1,6-bisphosphate; rate law Michaelis-Menten; pH 7.6, 25 °C; concentration(Glycerone phosphate) 0 to 0.000164 M, Km(Glycerone phosphate) 9.3e-05 M, kcat 12.27 s^-1
  - D-Fructose 1,6-bisphosphate => D-Glyceraldehyde 3-phosphate + Glycerone phosphate; inhibited by ATP; rate law Competitive inhibition; pH 7.6, 25 °C; concentration(ATP) 0 to 0.001 M, concentration(D-Fructose 1,6-bisphosphate) 0 to 6e-05 M, Ki(ATP) 0.00068 M
  - D-Fructose 1,6-bisphosphate => Glycerone phosphate + D-Glyceraldehyde 3-phosphate; inhibited by ADP; rate law Competitive inhibition; pH 7.6, 25 °C; Ki(ADP) 0.00151 M, concentration(D-Fructose 1,6-bisphosphate) 0 to 6e-05 M, concentration(ADP) 0 to 0.002 M
  - D-Fructose 1,6-bisphosphate => D-Glyceraldehyde 3-phosphate + Glycerone phosphate; inhibited by AMP; rate law Competitive inhibition; pH 7.6, 25 °C; concentration(AMP) 0 to 0.0102 M, Ki(AMP) 0.00365 M, concentration(D-Fructose 1,6-bisphosphate) 0 to 6e-05 M
  - D-Fructose 1,6-bisphosphate => Glycerone phosphate + D-Glyceraldehyde 3-phosphate; inhibited by Diphosphate; rate law Competitive inhibition; pH 7.6, 25 °C; Ki(Diphosphate) 0.00039 M
  - D-Fructose 1,6-bisphosphate => Glycerone phosphate + D-Glyceraldehyde 3-phosphate; inhibited by Phosphate; rate law Competitive inhibition; pH 7.6, 25 °C; Ki(Phosphate) 0.00082 M
Ustilago maydis: fructose-bisphosphate aldolase (EC 4.1.2.13). Source: Glycolysis in Ustilago maydis (PMID 18803552).
  - D-Fructose 1,6-bisphosphate => Glycerone phosphate + D-Glyceraldehyde 3-phosphate; cofactor Co2+; concentration(D-Fructose 1,6-bisphosphate) 0.002 M, concentration(Co2+) 0 to 0.0008 M, Vmax 1e-05 ± 1.667e-06 mol s^-1 g^-1
  - D-Fructose 1,6-bisphosphate => D-Glyceraldehyde 3-phosphate + Glycerone phosphate; cofactor Co2+; concentration(Co2+) 0 to 0.0008 M, Vmax 1.833e-05 ± 6.667e-06 mol s^-1 g^-1, concentration(D-Fructose 1,6-bisphosphate) 0.002 M, Vmax 1e-05 ± 1.667e-06 mol s^-1 g^-1, Vmax 1.167e-05 mol s^-1 g^-1, Vmax 3.333e-06 ± 1e-06 mol s^-1 g^-1
  - D-Fructose 1,6-bisphosphate => Glycerone phosphate + D-Glyceraldehyde 3-phosphate; cofactor Zn2+; concentration(Zn2+) 0 to 0.0005 M, concentration(D-Fructose 1,6-bisphosphate) 0.002 M, Vmax 3.333e-06 ± 8.333e-07 mol s^-1 g^-1
  - D-Fructose 1,6-bisphosphate => D-Glyceraldehyde 3-phosphate + Glycerone phosphate; cofactor Zn2+; Vmax 1.667e-06 ± 6.667e-07 mol s^-1 g^-1, concentration(D-Fructose 1,6-bisphosphate) 0.002 M, Vmax 1.667e-06 ± 8.333e-07 mol s^-1 g^-1, concentration(Zn2+) 0 to 0.0005 M
  - D-Fructose 1,6-bisphosphate => D-Glyceraldehyde 3-phosphate + Glycerone phosphate; cofactor Co2+; pH 6.4, 28 °C; concentration(Co2+) 0 to 0.0008 M, concentration(D-Fructose 1,6-bisphosphate) 0.002 M, Activation constant(Co2+) 9e-06 M
  - D-Fructose 1,6-bisphosphate => D-Glyceraldehyde 3-phosphate + Glycerone phosphate; cofactor Zn2+; pH 6.4, 28 °C; Activation constant(Zn2+) 1e-05 M, concentration(Zn2+) 0 to 0.0005 M, Ki(Zn2+) 0.00085 M, concentration(D-Fructose 1,6-bisphosphate) 0.002 M
Vigna radiata: fructose-bisphosphate aldolase (EC 4.1.2.13).
  - D-Fructose 1,6-bisphosphate => D-Glyceraldehyde 3-phosphate + Glycerone phosphate; rate law Michaelis-Menten; pH 7.5, 30 °C; concentration(D-Fructose 1,6-bisphosphate) 0 to 0.001 M, kcat 40 s^-1, Vmax 0.00025 mol s^-1 g^-1, Km(D-Fructose 1,6-bisphosphate) 1.67e-05 M, kcat/Km(D-Fructose 1,6-bisphosphate) 2.4e+06 M^-1 s^-1
  - D-Fructose 1,6-bisphosphate => D-Glyceraldehyde 3-phosphate + Glycerone phosphate; rate law Competitive inhibition; pH 7.5, 30 °C; Ki(Ribose 5-phosphate) 0.0022 M, concentration(D-Fructose 1,6-bisphosphate) 0 to 0.001 M, concentration(Ribose 5-phosphate) 0 to 0.006 M
  - D-Fructose 1,6-bisphosphate => D-Glyceraldehyde 3-phosphate + Glycerone phosphate; rate law Competitive inhibition; pH 7.5, 30 °C; Ki(ADP) 0.0031 M, concentration(D-Fructose 1,6-bisphosphate) 0 to 0.001 M, concentration(ADP) 0 to 0.006 M
  - D-Fructose 1,6-bisphosphate => D-Glyceraldehyde 3-phosphate + Glycerone phosphate; rate law Competitive inhibition; pH 7.5, 30 °C; concentration(AMP) 0 to 0.01 M, concentration(D-Fructose 1,6-bisphosphate) 0 to 0.001 M, Ki(AMP) 0.0075 M
  - D-Fructose 1,6-bisphosphate => Glycerone phosphate + D-Glyceraldehyde 3-phosphate; rate law Hill Cooperativity; pH 7.5, 30 °C; S_half(D-Fructose 1,6-bisphosphate) 6e-05 M, concentration(ATP) 0.002 M, Hill coefficient(D-Fructose 1,6-bisphosphate) 2.6
Zea mays: fructose-bisphosphate aldolase (EC 4.1.2.13), P08440. Source: Distinction between Cytosol and Chloroplast Fructose-Bisphosphate Aldolases from Pea, Wheat, and Corn Leaves (PMID 16664617).
  - D-Fructose 1,6-bisphosphate => D-Glyceraldehyde 3-phosphate + Glycerone phosphate; tissue leaf; rate law Michaelis-Menten; pH 7.5, 20 °C; concentration(D-Fructose 1,6-bisphosphate) 2e-06 to 1.8e-05 M, Km(D-Fructose 1,6-bisphosphate) 2e-06 M
  - D-Fructose 1,6-bisphosphate => Glycerone phosphate + D-Glyceraldehyde 3-phosphate; tissue leaf; rate law Michaelis-Menten; pH 7.5, 20 °C; Km(D-Fructose 1,6-bisphosphate) 8e-06 M, concentration(D-Fructose 1,6-bisphosphate) 2e-06 to 1.8e-05 M
Zea mays: fructose-bisphosphate aldolase (EC 4.1.2.13), P08440. Source: Recombinant anaerobic maize aldolase: overexpression, characterization, and metabolic implications (PMID 2751305).
  - D-Fructose 1,6-bisphosphate => D-Glyceraldehyde 3-phosphate + Glycerone phosphate; rate law Michaelis-Menten; recombinant; pH 7.3, 22 °C; concentration(D-Fructose 1,6-bisphosphate) 1e-05 to 0.001 M, Km(D-Fructose 1,6-bisphosphate) 1.5e-05 M, Vmax 0.0003467 mol s^-1 g^-1
  - D-Fructose 1,6-bisphosphate => Glycerone phosphate + D-Glyceraldehyde 3-phosphate; rate law Competitive product inhibition; recombinant; pH 7.3, 22 °C; Ki(Glycerone phosphate) 5.16e-05 M, concentration(Glycerone phosphate) 0 to 0.0002 M, concentration(D-Fructose 1,6-bisphosphate) 1e-05 to 0.001 M